# SPIB (Spi-B transcription factor)

Organism: Homo sapiens
Source: CollecTRI2
Regulator class: DNA-binding transcription factor
Content: signed links from curated resources and from text mining of abstracts (ExTRI2); counts in brackets are statements of an increase or a decrease

Activated targets (40):
- AQP1 (aquaporin 1 (Colton blood group)): ExTRI2; PMID 29554889
- BCL2 (BCL2 apoptosis regulator): ExTRI2; PMID 24801987
- BCL2A1 (BCL2 related protein A1): ExTRI2; PMID 22510878
- BLNK (B cell linker): ExTRI2, NTNU Curated (2 up, 0 down); PMID 22956576
- BTK (Bruton tyrosine kinase): ExTRI2, NTNU Curated (3 up, 0 down); PMID 8934542, 25505273
- CARD11 (caspase recruitment domain family member 11): ExTRI2; PMID 30986496, 22698399
- CCL4 (C-C motif chemokine ligand 4): ExTRI2 (3 up, 0 down); PMID 34141615
- CD274 (CD274 molecule): ExTRI2 (3 up, 0 down); PMID 37452634
- CD40 (CD40 molecule): ExTRI2, TRRUST, TFactS, DoRothEA_A (5 up, 0 down); PMID 10823830, 11830590
- CD80 (CD80 molecule): ExTRI2; PMID 25385757
- CD86 (CD86 molecule): ExTRI2; PMID 25385757
- EGR1 (early growth response 1): ExTRI2; PMID 15879115
- FCER2 (Fc epsilon receptor II): ExTRI2, GEREDB (2 up, 0 down); PMID 21057087
- FES (FES proto-oncogene, tyrosine kinase): ExTRI2; PMID 10196196
- GRAP2 (GRB2 related adaptor protein 2): ExTRI2; PMID 15936902
- HDAC2 (histone deacetylase 2): ExTRI2; PMID 36400181
- IFNA1 (interferon alpha 1): ExTRI2; PMID 32111355
- IFNA4 (interferon alpha 4): ExTRI2 (3 up, 0 down); PMID 32111355
- IL10 (interleukin 10): ExTRI2, HTRI, CytReg (2 up, 0 down); PMID 20072143, 22698399, 18843277
- IL7 (interleukin 7): CytReg; PMID 22698399
- JUN (Jun proto-oncogene, AP-1 transcription factor subunit): ExTRI2 (2 up, 0 down); PMID 34530056
- KIT (KIT proto-oncogene, receptor tyrosine kinase): ExTRI2; PMID 14688320
- LGR5 (leucine rich repeat containing G protein-coupled receptor 5): ExTRI2; PMID 35008767
- MAP4K1 (mitogen-activated protein kinase kinase kinase kinase 1): ExTRI2 (3 up, 0 down); PMID 34530056
- MAPK8 (mitogen-activated protein kinase 8): ExTRI2; PMID 34530056
- NFKB1 (nuclear factor kappa B subunit 1): ExTRI2 (3 up, 0 down); PMID 25769919, 25733685
- P2RY10 (P2Y receptor family member 10): ExTRI2; PMID 10567398
- PDLIM7 (PDZ and LIM domain 7): ExTRI2 (4 up, 0 down); PMID 7988559, 10799590
- PTGS2 (prostaglandin-endoperoxide synthase 2): ExTRI2; PMID 17683809
- RAG1 (recombination activating 1): ExTRI2; PMID 14688320
- REL (REL proto-oncogene, NF-kB subunit): ExTRI2 (2 up, 0 down); PMID 11672537
- RELA (RELA proto-oncogene, NF-kB subunit): ExTRI2; PMID 34530056
- SLC5A6 (solute carrier family 5 member 6): ExTRI2; PMID 25999427
- SNAI1 (snail family transcriptional repressor 1): ExTRI2; PMID 36400181
- SNAI2 (snail family transcriptional repressor 2): ExTRI2; PMID 36400181
- SNAP47 (synaptosome associated protein 47): ExTRI2 (2 up, 0 down); PMID 32129936
- TNFSF10 (TNF superfamily member 10): CytReg; PMID 22698399
- TNP2 (transition protein 2): ExTRI2 (2 up, 0 down); PMID 7988559
- VCAM1 (vascular cell adhesion molecule 1): ExTRI2; PMID 35359635
- VIM (vimentin): ExTRI2; PMID 28754672

Repressed targets (14):
- CCL25 (C-C motif chemokine ligand 25): ExTRI2; PMID 35770729
- BACH2 (BACH transcriptional regulator 2): ExTRI2; PMID 32457757, 37965309
- IL2RA (interleukin 2 receptor subunit alpha): ExTRI2; PMID 14688320
- TNFRSF11B (TNF receptor superfamily member 11b): ExTRI2 (1 up, 1 down); PMID 25385757
- CCL17 (C-C motif chemokine ligand 17): ExTRI2; PMID 35770729
- IRF4 (interferon regulatory factor 4): ExTRI2 (0 up, 2 down); PMID 24801987
- CXCL8 (C-X-C motif chemokine ligand 8): ExTRI2; PMID 35770729
- IRF7 (interferon regulatory factor 7): TRRUST, DoRothEA_A (0 up, 2 down); PMID 22698399
- XBP1 (X-box binding protein 1): ExTRI2, NTNU Curated, DoRothEA_A (0 up, 6 down); PMID 18552212, 24801987
- ID2 (inhibitor of DNA binding 2): ExTRI2 (1 up, 1 down); PMID 24801987, 18792017
- CDH1 (cadherin 1): ExTRI2 (0 up, 2 down); PMID 36400181, 28754672
- FOXP3 (forkhead box P3): ExTRI2; PMID 27974197
- PRDM1 (PR/SET domain 1): ExTRI2, NTNU Curated, DoRothEA_A (0 up, 5 down); PMID 18552212, 37965309, 24801987
- CLDN2 (claudin 2): ExTRI2 (0 up, 2 down); PMID 28754672

Targets with no sign in the literature, given a positive sign by the database's default rules (5):
- CDKN1A (cyclin dependent kinase inhibitor 1A): ExTRI2; PMID 30986496
- GP2 (glycoprotein 2): ExTRI2; PMID 31647148
- MXD1 (MAX dimerization protein 1): ExTRI2; PMID 22071512
- MXD4 (MAX dimerization protein 4): ExTRI2; PMID 22071512
- SPI1 (Spi-1 proto-oncogene): ExTRI2; PMID 11980719
